Flutamide
Homo sapiens, Comparative Toxicogenomics Database, MeSH D005485

Flutamide results in increased expression of mRNA:
- BMP6, CXCL8, EREG, IL24, MET, PID1, PTGS2, SLC7A11, SLPI, TNFAIP6 (PMID 32816093)
- AGER, IL1B, NLRP3, S100A8, S100A9 (PMID 28138970)
- ESR1, ESR2 (PMID 21128595)
- CYP3A4 (PMID 18839173)
- TMPRSS2 (PMID 32808185)

Flutamide results in decreased activity of protein:
- ABCB4 (PMID 28437613)
- AR (PMID 11981028)
- CYP1B1 (PMID 33814510)
- SRD5A2 (PMID 17218080)

Flutamide results in decreased expression of protein:
- AR, GJA1 (PMID 28176351)
- KLK3 (PMID 11118046)
- NKX3-1 (PMID 17303007)

Flutamide results in increased activity of protein:
- AR (PMID 11118046)
- CYP1A1 (PMID 31586605)
- CYP3A4 (PMID 18839173)
- NR1I2 (PMID 20041327)

Flutamide results in decreased expression of mRNA:
- ACE2 (PMID 32808185)
- KLK3 (PMID 25454221)

Flutamide results in decreased secretion of protein:
- IGFBP3 (PMID 16368782)
- KLK3 (PMID 21128595)

Flutamide results in increased expression of protein:
- ABCB1 (PMID 20041327)

Flutamide results in increased activity of protein mutant form:
- AR (PMID 11956172)

Flutamide analog affects the localization of protein:
- CTNNB1 (PMID 21111724)

Flutamide binds to protein:
- YY1 (PMID 39368342)

Interactions in context:
- AADAC protein results in increased hydrolysis of Flutamide (PMID 22207054)
- [Flutamide results in increased activity of NR1I2 protein] which results in increased expression of ABCB1 mRNA (PMID 20041327)
- NR1I2 protein promotes the reaction [Flutamide results in increased expression of and results in increased activity of ABCB1 protein] (PMID 20041327)
- Flutamide inhibits the reaction [[Estradiol co-treated with Testosterone] results in increased expression of ABCG2 mRNA] (PMID 17823853)
- Flutamide inhibits the reaction [[Estradiol co-treated with Testosterone] results in increased expression of ABCG2 protein] (PMID 17823853)
- Flutamide inhibits the reaction [Testosterone inhibits the reaction [Phosphates results in decreased phosphorylation of AKT1 protein]] (PMID 20048160)
- bicalutamide inhibits the reaction [Flutamide results in increased activity of AR protein mutant form] (PMID 11956172)
- Flutamide binds to and results in decreased activity of AR protein (PMID 15483189, 16111029, 16601080)
- [Flutamide binds to and results in decreased activity of AR protein] which results in decreased expression of NKX3-1 protein (PMID 17303007)
- Flutamide binds to and results in increased activity of AR protein (PMID 9705896)
- Flutamide inhibits the reaction [[6-fluorotestosterone co-treated with Norgestrel] binds to and results in increased activity of AR protein] (PMID 33049310)
- Flutamide inhibits the reaction [[Cadmium Chloride results in increased abundance of Cadmium] which results in increased expression of AR protein] (PMID 28176351)
- Flutamide inhibits the reaction [Dibutyl Phthalate results in increased activity of AR protein] (PMID 19643168)
- Flutamide inhibits the reaction [Diethylhexyl Phthalate results in increased activity of AR protein] (PMID 19643168)
- Flutamide inhibits the reaction [Dihydrotestosterone binds to and results in increased activity of AR protein] (PMID 10696776, 15483189, 20943248)
- Flutamide inhibits the reaction [Dihydrotestosterone results in increased activity of AR protein] (PMID 11118046, 12730620, 21357386)
- Flutamide inhibits the reaction [Dihydrotestosterone results in increased expression of AR mRNA] (PMID 15033008)
- Flutamide inhibits the reaction [Metribolone binds to and results in increased activity of AR protein] (PMID 15589981)
- Flutamide inhibits the reaction [Metribolone binds to AR protein] (PMID 11118046)
- Flutamide inhibits the reaction [monobutyl phthalate results in increased activity of AR protein] (PMID 19643168)
- Flutamide inhibits the reaction [Stanozolol binds to and results in increased activity of AR protein] (PMID 28009930, 29162470)
- Flutamide inhibits the reaction [Testosterone results in increased activity of AR protein] (PMID 27684650, 31393563)
- Flutamide inhibits the reaction [Testosterone results in increased expression of AR mRNA] (PMID 31586605)
- Flutamide metabolite inhibits the reaction [Stanozolol binds to and results in increased activity of AR protein] (PMID 28009930)
- Mifepristone inhibits the reaction [Flutamide results in increased activity of AR protein mutant form] (PMID 11956172)
- Flutamide inhibits the reaction [[Ethinyl Estradiol co-treated with Lipopolysaccharides] results in increased expression of CD86 protein] (PMID 36113621)
- Flutamide inhibits the reaction [[Dihydrotestosterone co-treated with Curcumin] results in increased phosphorylation of CHEK2 protein] (PMID 21134073)
- Flutamide inhibits the reaction [[Ethinyl Estradiol co-treated with Lipopolysaccharides] results in increased expression of CXCL8 protein] (PMID 36113621)
- Flutamide inhibits the reaction [[Lipopolysaccharides co-treated with Dehydroepiandrosterone] results in increased secretion of CXCL8 protein] (PMID 27239218)
- [CYP1A2 protein co-treated with CYP2C9 protein co-treated with CYP3A4 protein co-treated with CYP2D6 protein co-treated with CYP2C19 protein] affects the susceptibility to Flutamide (PMID 23397584)
- CYP1A2 protein results in increased susceptibility to Flutamide (PMID 28762043)
- CYP2C19 protein results in increased susceptibility to Flutamide (PMID 28762043)
- CYP3A4 protein results in increased susceptibility to Flutamide (PMID 28762043)
- Flutamide inhibits the reaction [Dihydrotestosterone inhibits the reaction [[Monocrotaline results in increased activity of NR1I2 protein] which results in increased expression of CYP3A4 mRNA]] (PMID 32682830)
- Flutamide inhibits the reaction [Testosterone results in increased expression of CYP4F8 mRNA] (PMID 31393563)
- Flutamide binds to and results in increased activity of ESR1 protein (PMID 33049310)
- Flutamide inhibits the reaction [Dihydrotestosterone results in increased expression of FGF2 mRNA] (PMID 20421132)
- Flutamide inhibits the reaction [Dihydrotestosterone results in increased expression of FGF2 protein] (PMID 20421132)
- [LHRH, Ala(6)-Gly(10)-ethylamide- co-treated with Flutamide] results in decreased expression of FSHB protein (PMID 11228061)
- Flutamide inhibits the reaction [Dihydrotestosterone results in increased expression of GAS6 mRNA] (PMID 20048160)
- Flutamide inhibits the reaction [Testosterone inhibits the reaction [Phosphates results in decreased expression of GAS6 mRNA]] (PMID 20048160)
- Flutamide inhibits the reaction [Testosterone inhibits the reaction [Phosphates results in decreased expression of GAS6 protein]] (PMID 20048160)
- Flutamide inhibits the reaction [[Cadmium Chloride results in increased abundance of Cadmium] which results in increased expression of GJA1 protein] (PMID 28176351)
- Flutamide inhibits the reaction [Testosterone results in increased expression of GREB1 mRNA] (PMID 16496412)
- Flutamide inhibits the reaction [GSTP1 protein results in increased metabolism of 1-chloro-2,4-dinitrobenzene-glutathione conjugate] (PMID 23769903)
- Flutamide inhibits the reaction [Dihydrotestosterone results in increased expression of IGF1 mRNA] (PMID 16368782)
- Flutamide inhibits the reaction [Dihydrotestosterone results in increased expression of IGFBP2 mRNA] (PMID 16368782)
- Flutamide inhibits the reaction [Testosterone results in increased expression of KLK2 mRNA] (PMID 31586605)
- Flutamide inhibits the reaction [Dihydrotestosterone results in increased expression of KLK3 mRNA] (PMID 25454221)
- Flutamide inhibits the reaction [Testosterone results in increased expression of KLK3 mRNA] (PMID 31586605)
- Flutamide inhibits the reaction [Testosterone results in increased expression of KLK3 protein] (PMID 31586605)
- [LHRH, Ala(6)-Gly(10)-ethylamide- co-treated with Flutamide] results in decreased expression of LHB protein (PMID 11228061)
- NFE2L2 protein affects the susceptibility to Flutamide (PMID 21540358)
- Flutamide binds to and results in increased activity of NR1I2 protein (PMID 18839173, 33049310)
- Flutamide inhibits the reaction [Dihydrotestosterone inhibits the reaction [Monocrotaline results in increased activity of NR1I2 protein]] (PMID 32682830)
- Flutamide inhibits the reaction [Dehydroepiandrosterone results in increased expression of NR3C1 protein] (PMID 27239218)
- Flutamide binds to and results in decreased activity of PGR protein (PMID 25752796)
- Flutamide binds to and results in increased activity of PPARG protein (PMID 33049310)
- Flutamide inhibits the reaction [Dihydrotestosterone results in increased expression of PSA mRNA] (PMID 17384772)
- Flutamide inhibits the reaction [Dehydroepiandrosterone results in increased expression of RACK1 mRNA] (PMID 27239218, 28412309)
- Flutamide inhibits the reaction [Dehydroepiandrosterone results in increased expression of RACK1 protein] (PMID 27239218)
- Flutamide inhibits the reaction [Diethylstilbestrol results in increased expression of RACK1 protein] (PMID 32328699)
- Flutamide inhibits the reaction [Nandrolone results in increased expression of RACK1 mRNA] (PMID 28412309)
- Flutamide inhibits the reaction [Testosterone results in increased expression of SCNN1A mRNA] (PMID 16172422)
- Flutamide inhibits the reaction [Testosterone results in increased expression of SEC14L2 mRNA] (PMID 31393563)
- Flutamide binds to and results in increased activity of THRA protein (PMID 33049310)
- Flutamide binds to and results in increased activity of THRB protein (PMID 33049310)
- Flutamide inhibits the reaction [Testosterone results in increased expression of TMPRSS2 mRNA] (PMID 31586605)
- Flutamide inhibits the reaction [[Lipopolysaccharides co-treated with Dehydroepiandrosterone] results in increased secretion of TNF protein] (PMID 27239218)
- Flutamide inhibits the reaction [Dihydrotestosterone results in decreased expression of TNFRSF11B protein] (PMID 17189957)
- Flutamide inhibits the reaction [Testosterone results in increased expression of UGT2B28 mRNA] (PMID 31393563)

Effects on cell and tissue processes:
- Flutamide inhibits the reaction [Testosterone results in increased androgen receptor signaling pathway] (PMID 19368227)
- Buthionine Sulfoximine promotes the reaction [Flutamide results in decreased ATP biosynthetic process], in Hep G2 Cells (PMID 29407385)
- Flutamide results in decreased ATP biosynthetic process, in Hep G2 Cells (PMID 29407385)
- Flutamide results in decreased ATP biosynthetic process, in Hepatocytes, Cell Line, Tumor (PMID 29407385)
- Flutamide affects calcium ion homeostasis, in Hepatocytes, Cells, Cultured (PMID 30426164)
- Flutamide inhibits the reaction [Testosterone inhibits the reaction [APP protein modified form results in increased cell death]], in Cerebellar Cortex, Neurons, Cells, Cultured (PMID 15190103)
- [Buthionine Sulfoximine results in decreased glutathione biosynthetic process] promotes the reaction [Flutamide results in decreased cell growth], in Hepatocytes, Cell Line, Tumor (PMID 29407385)
- [Buthionine Sulfoximine results in increased susceptibility to Flutamide] which results in decreased cell growth, in Hepatocytes, Cell Line, Tumor (PMID 29407385)
- Flutamide affects cell growth, in Hepatocytes, Cells, Cultured (PMID 30426164)
- Flutamide results in decreased cell population proliferation, in Hep G2 Cells (PMID 24189122)
- Flutamide results in decreased cell population proliferation, in Hepatocytes, Cells, Cultured (PMID 24189122)
- Flutamide inhibits the reaction [[Cadmium Chloride results in increased abundance of Cadmium] which results in increased cellular metabolic process], in Prostate, Epithelial Cells, Cell Line (PMID 28176351)
- Flutamide results in decreased cellular metabolic process, in Prostate, Epithelial Cells, Cell Line (PMID 28176351)
- Flutamide affects glutathione biosynthetic process, in Hepatocytes, Cells, Cultured (PMID 30426164)
- Flutamide affects glutathione metabolic process, in Hepatocytes, Cell Line, Tumor (PMID 26921665)
- [Flutamide affects glutathione metabolic process] which results in decreased abundance of Glutathione, in Hepatocytes, Cell Line, Tumor (PMID 26921665)
- Flutamide affects lipid biosynthetic process, in Hepatocytes, Cells, Cultured (PMID 30426164)
- Flutamide affects lipid metabolic process, in Hepatocytes, Cells, Cultured (PMID 35156134)
- [Flutamide affects lipid metabolic process] which results in increased abundance of Phospholipids, in Hepatocytes, Cells, Cultured (PMID 35156134)
- [Flutamide affects regulation of mitochondrial membrane potential] which results in increased membrane hyperpolarization, in Hepatocytes, Cells, Cultured, Mitochondrial Membranes (PMID 35156134)
- Flutamide results in increased negative regulation of androgen receptor signaling pathway, in Cell Line, Tumor (PMID 30247711)
- Flutamide results in increased negative regulation of cell population proliferation, in THP-1 Cells (PMID 32739440)
- Flutamide results in increased negative regulation of DNA-binding transcription factor activity, in Osteoblasts, Cell Line, Tumor (PMID 26022396)
- Flutamide affects phospholipid biosynthetic process, in Hepatocytes, Cells, Cultured (PMID 30426164)
- Flutamide inhibits the reaction [Testosterone results in increased positive regulation of androgen receptor activity], in Breast, Cell Line (PMID 31393563)
- CYP1A2 protein promotes the reaction [Flutamide results in increased positive regulation of apoptotic process], in Hep G2 Cells (PMID 28762043)
- CYP3A4 protein promotes the reaction [Flutamide results in increased positive regulation of apoptotic process], in Hep G2 Cells (PMID 28762043)
- Flutamide results in increased positive regulation of apoptotic process, in Hep G2 Cells (PMID 28762043)
- Flutamide results in decreased positive regulation of ATP biosynthetic process, in Hepatocytes, Cell Line, Tumor (PMID 26921665)
- CYP2C19 protein promotes the reaction [Flutamide results in increased positive regulation of cell death], in Hep G2 Cells (PMID 28762043)
- Flutamide affects positive regulation of cell death, in Hep G2 Cells (PMID 23397584)
- Flutamide inhibits the reaction [Testosterone results in increased positive regulation of cell population proliferation], in Prostate, Cell Line, Tumor (PMID 11118046)
- Flutamide results in increased positive regulation of cell population proliferation, in Prostate, Cell Line, Tumor (PMID 11118046)
- Flutamide results in increased positive regulation of cytosolic calcium ion concentration, in Hep G2 Cells (PMID 28762043)
- Flutamide results in decreased positive regulation of mitochondrial membrane potential, in Hepatocytes, Cell Line, Tumor (PMID 26921665)
- Flutamide results in decreased positive regulation of mitochondrial membrane potential, in Hep G2 Cells (PMID 28762043)
- CYP3A4 protein promotes the reaction [Flutamide results in increased positive regulation of reactive oxygen species biosynthetic process], in Hep G2 Cells (PMID 28762043)
- Flutamide results in increased positive regulation of reactive oxygen species biosynthetic process, in Hepatocytes, Cell Line, Tumor (PMID 26921665)
- Flutamide results in increased positive regulation of reactive oxygen species biosynthetic process, in Hep G2 Cells (PMID 28762043)
- Flutamide results in increased positive regulation of superoxide anion generation, in Hep G2 Cells, Mitochondria (PMID 28762043)
- CYP1A1 protein promotes the reaction [Flutamide results in increased protein modification process], in Microsomes (PMID 8386241)
- CYP1A2 protein promotes the reaction [Flutamide results in increased protein modification process], in Microsomes (PMID 8386241)
- CYP3A4 protein promotes the reaction [Flutamide results in increased protein modification process], in Microsomes (PMID 8386241)
- Flutamide results in increased protein modification process, in Liver, Microsomes (PMID 8386241)
- Troleandomycin inhibits the reaction [Flutamide results in increased protein modification process], in Liver, Microsomes (PMID 8386241)
- Flutamide affects reactive oxygen species biosynthetic process, in Hepatocytes, Cells, Cultured (PMID 30426164)
- Flutamide affects reactive oxygen species metabolic process, in Hep G2 Cells (PMID 35156134)
- [Flutamide affects reactive oxygen species metabolic process] which results in increased abundance of Reactive Oxygen Species, in Hep G2 Cells (PMID 35156134)
- Flutamide results in increased reactive oxygen species metabolic process, in Hepatocytes, Cells, Cultured (PMID 24189122)
- Flutamide affects regulation of mitochondrial membrane potential, in Hepatocytes, Cells, Cultured (PMID 24189122, 30426164)
- Flutamide affects regulation of mitochondrial membrane potential, in Hep G2 Cells (PMID 24189122)
- Flutamide affects regulation of mitochondrial membrane potential, in Hep G2 Cells, Mitochondria (PMID 35156134)
- Flutamide affects regulation of mitochondrial membrane potential, in Hepatocytes, Cells, Cultured, Mitochondria (PMID 35156134)
- Flutamide affects steroid metabolic process, in Adrenal Cortex, Cell Line, Tumor (PMID 38176580)
- [Flutamide affects steroid metabolic process] which results in increased abundance of 17-alpha-Hydroxyprogesterone, in Adrenal Cortex, Cell Line, Tumor (PMID 38176580)
- Flutamide affects superoxide anion generation, in Hepatocytes, Cells, Cultured, Mitochondria (PMID 30426164)
- Flutamide results in decreased testosterone biosynthetic process, in Prostate, Cell Line, Tumor (PMID 11118046)
- [[Aroclors co-treated with Glutathione co-treated with Uridine Diphosphate Glucuronic Acid co-treated with Phosphoadenosine Phosphosulfate] results in increased xenobiotic metabolic process] inhibits the reaction [Aroclors results in increased susceptibility to Flutamide], in Bone and Bones, Cell Line, Tumor (PMID 29162470)
- [[Aroclors co-treated with Glutathione co-treated with Uridine Diphosphate Glucuronic Acid co-treated with Phosphoadenosine Phosphosulfate] results in increased xenobiotic metabolic process] inhibits the reaction [[Aroclors results in increased susceptibility to Flutamide] which results in increased activity of ESR1 protein], in Bone and Bones, Cell Line, Tumor (PMID 29162470)
- [Aroclors results in increased xenobiotic metabolic process] promotes the reaction [Flutamide inhibits the reaction [Stanozolol binds to and results in increased activity of ESR1 protein]], in Bone and Bones, Cell Line, Tumor (PMID 29162470)
- [Aroclors results in increased xenobiotic metabolic process] which results in increased susceptibility to Flutamide, in Bone and Bones, Cell Line, Tumor (PMID 29162470)
- [[Aroclors results in increased xenobiotic metabolic process] which results in increased susceptibility to Flutamide] which results in increased activity of ESR1 protein, in Bone and Bones, Cell Line, Tumor (PMID 29162470)
